Cholesterol Regulatory Pathway (SBML model, repository sybila/biodivine-boolean-models) (part 2 of 2)

Publication: PMID 19025648

BACKGROUND: Qualitative dynamics of small gene regulatory networks have been studied in quite some details both with synchronous and asynchronous analysis. However, both methods have their drawbacks: synchronous analysis leads to spurious attractors and asynchronous analysis lacks computational efficiency, which is a problem to simulate large networks. We addressed this question through the analysis of a major biosynthesis pathway. Indeed the cholesterol synthesis pathway plays a pivotal role in dislypidemia and, ultimately, in cancer through intermediates such as mevalonate, farnesyl pyrophosphate and geranyl geranyl pyrophosphate, but no dynamic model of this pathway has been proposed until now. RESULTS: We set up a computational framework to dynamically analyze large biological networks. This framework associates a classical and computationally efficient synchronous Boolean analysis with a newly introduced method based on Markov chains, which identifies spurious cycles among the results of the synchronous simulation. Based on this method, we present here the results of the analysis of the cholesterol biosynthesis pathway and its physiological regulation by the Sterol Response Element Binding Proteins (SREBPs), as well as the modeling of the action of statins, inhibitor drugs, on this pathway. The in silico experiments show the blockade of the cholesterol endogenous synthesis by statins and its regulation by SREPBs, in full agreement with the known biochemical features of the pathway. CONCLUSION: We believe that the method described here to identify spurious cycles opens new routes to compute large and biologically relevant models, thanks to the computational efficiency of synchronous simulation. Furthermore, to the best of our knowledge, we present here the first dynamic systems biology model of the human cholesterol pathway and several of its key regulatory control elements, hoping it would provide a good basis to perform in silico experiments and confront the resulting properties with published and experimental data. The model of the cholesterol pathway and its regulation, along with Boolean formulae used for simulation are available on our web site http://Bioinformaticsu613.free.fr. Graphical results of the simulation are also shown online. The SBML model is available in the BioModels database http://www.ebi.ac.uk/biomodels/ with submission ID: MODEL0568648427.

- Squaline: symbol S_24; initial 0; levels 0-1. Squalene Molecular Formula: C
- Cyp51_RNA: symbol S_25; initial 0; levels 0-1. Transcript of CYP51A1 cytochrome P450, family 51, subfamily A, polypeptide 1 [&nbs
- Mevalonyl_pyrophosphate: symbol S_26; initial 0; levels 0-1. 5-diphosphomevalonic acid Molecular Formula: C
- SREBP_SCAP: symbol S_27; initial 0; levels 0-1. Complex of SREBP (mostly SREBP2 but to a lesser degree SREBP1) and SCAP: Sterol regulatory element-binding protein 1(Homo sapiens), UniProt ID: P36956 Sterol regulatory element-binding protein 2 (Homo sapines),
- Acetyl_CoA_acetyltransferase_gene: symbol S_28; initial 0; levels 0-1. Gene that transcribes acetyl coenzyme A transferase. There are two forms of acetyl coenzyme A transferase, mitochondrial and cytosolic. Mitochondrial: ACAT1
- Lanosterol: symbol S_29; initial 0; levels 0-1. Lanosterol Molecular Formula: C
- Cyp51: symbol S_30; initial 0; levels 0-1. Lanosterol 14-alpha demethylase UniProt ID: Q16850
- HMG_CoA_Reductase: symbol S_31; initial 0; levels 0-1. 3-hydroxy-3-methylglutaryl-coenzyme A reductase UniProt ID: P04035
- HMG_CoA_Synthase_RNA: symbol S_32; initial 0; levels 0-1. Transcripts of either of the two genes to produce the two HMG synthase proteins which function in the mitochondria or cytoplasm:
- Geranyl_pyrophosphate: symbol S_33; initial 0; levels 0-1. geranyl diphosphate Molecular Formula: C
- FPP_Synthase_gene: symbol S_34; initial 0; levels 0-1. FDPS farnesyl diphosphate synthase [ Homo sapiens (human) ], Gene ID: 2224

Logical rules
- Septdehydrocholesterol: level 1 if S_29 = 1; otherwise 0
   inputs: Lanosterol (activates)
   Lanosterol activates septdehydrocholesterol [1].
- Desmosterol: level 1 if S_29 = 1; otherwise 0
   inputs: Lanosterol (activates)
   Lanosterol activates desmosterol [1].
- FPP_Synthase_RNA: level 1 if S_34 = 1; otherwise 0
   inputs: FPP_Synthase_gene (activates)
   FPP synthase gene activates FPP synthase RNA [1].
- Dimethyl_allyl_pyrophosphate: level 1 if S_13 = 1; otherwise 0
   inputs: Isopentenyl_pyrophosphate (activates)
   Isopentenyl pyrophosphate activates dimethyl allylpyrophosphate [1].
- Farnesyl_pyrophosphate: level 1 if S_33 = 1 and not (S_11 = 1); otherwise 0
   inputs: Geranyl_pyrophosphate (activates), FPP_Synthase (inhibits)
   Farnesyl pyrophosphate is activated when geranyl pyrophosphate is active and not FPP synthase [1].
- HMG_CoA_Synthase: level 1 if S_32 = 1; otherwise 0
   inputs: HMG_CoA_Synthase_RNA (activates)
   HMG CoA synthase RNA activates HMG CoA synthase [1].
- HMG_CoA_Reductase_gene: level 1 if S_20 = 1; otherwise 0
   inputs: mSREBP (activates)
   Mature SREBP activates HMG CoA reductase gene [1].
- Acetyl_CoA: level 1 if S_8 = 1; otherwise 0
   inputs: Acetyl_CoA (activates)
   Acetyl CoA activates itself [1].
- Statins: level 1 if S_9 = 1; otherwise 0
   inputs: Statins (activates)
   Statins activate themselves in this model [1].
- Acetyl_CoA_acetyltransferase_RNA: level 1 if S_28 = 1; otherwise 0
   inputs: Acetyl_CoA_acetyltransferase_gene (activates)
   Acetyl CoA acetyltransferase gene activates its mRNA product [1].
- FPP_Synthase: level 1 if S_3 = 1; otherwise 0
   inputs: FPP_Synthase_RNA (activates)
   FPP synthase RNA activates FPP synthase [1]
- pSREBP: level 1 if S_27 = 1; otherwise 0
   inputs: SREBP_SCAP (activates)
   SREBP SCAP activates premature SREBP [1].
- Isopentenyl_pyrophosphate: level 1 if S_26 = 1; otherwise 0
   inputs: Mevalonyl_pyrophosphate (activates)
   Mevalonyl pyrophosphate actives isopentenyl pyrophosphate [1].
- Cholesterol: level 1 if S_2 = 1 or S_1 = 1; otherwise 0
   inputs: Septdehydrocholesterol (activates), Desmosterol (activates)
   Desmosterol or sepdehydrocholesterol activate cholesterol [1].
- Acetoacetyl_CoA: level 1 if S_8 = 1 and S_18 = 1; otherwise 0
   inputs: Acetyl_CoA_acetyltransferase (activates), Acetyl_CoA (activates)
   Acetyl CoA and acteyl CoA acetyltransferase activate Acetoacetyl CoA [1].
- HMG_CoA_Reductase_RNA: level 1 if S_7 = 1; otherwise 0
   inputs: HMG_CoA_Reductase_gene (activates)
   HMG CoA reductase gene activates HMG CoA reductase [1].
- Insig_SREBP_SCAP: level 1 if not (S_14 = 1); otherwise 0
   inputs: Cholesterol (inhibits)
   Cholesterol is a negative regulator of Insig SREBP-SCAP [1].
- Acetyl_CoA_acetyltransferase: level 1 if S_10 = 1; otherwise 0
   inputs: Acetyl_CoA_acetyltransferase_RNA (activates)
   Acetyl_CoA_acetyltransferase_RNA positively regulates Acetyl_CoA_acetyltransferase [1, 2, 3, 4]
- Cyp51_gene: level 1 if S_20 = 1; otherwise 0
   inputs: mSREBP (activates)
   Mature SREBP activates the cyp 51 gene [1].
- mSREBP: level 1 if S_12 = 1; otherwise 0
   inputs: pSREBP (activates)
   Premature SREBP activates mature SREBP [1].
- Mevalonic_Acid: level 1 if S_22 = 1 and S_31 = 1; otherwise 0
   inputs: HMG_CoA (activates), HMG_CoA_Reductase (activates)
   HMG-CoA reductase and HMG-CoA activates mevalonic acid [1].
- HMG_CoA: level 1 if S_15 = 1 and S_6 = 1 and S_8 = 1; otherwise 0
   inputs: HMG_CoA_Synthase (activates), Acetoacetyl_CoA (activates), Acetyl_CoA (activates)
   Acetoacetyl CoA activates HMG CoA when acetyl CoA and HMG CoA synthase are active [1].
- HMG_CoA_Synthase_gene: level 1 if S_20 = 1; otherwise 0
   inputs: mSREBP (activates)
   Mature SREBP activates HMG CoA synthase gene [4].
- Squaline: level 1 if S_5 = 1; otherwise 0
   inputs: Farnesyl_pyrophosphate (activates)
   Farnesyl pyrophosphate activates squaline [1].
- Cyp51_RNA: level 1 if S_19 = 1; otherwise 0
   inputs: Cyp51_gene (activates)
   The CYP 51 gene activates CYP 51 mRNA [1].
- Mevalonyl_pyrophosphate: level 1 if S_21 = 1; otherwise 0
   inputs: Mevalonic_Acid (activates)
   Mevalonic acid activates mevalonyl pyrophosphate [1].
- SREBP_SCAP: level 1 if S_17 = 1 and not (S_9 = 1); otherwise 0
   inputs: Statins (inhibits), Insig_SREBP_SCAP (activates)
   Insig SREBP-SCAP activates SREBP-SCAP; statins inactivate SREBP-SCAP and dominate over insig SREBP-SCAP [1].
- Acetyl_CoA_acetyltransferase_gene: level 1 if S_20 = 1; otherwise 0
   inputs: mSREBP (activates)
   Mature SREBP activates the acetyl CoA acetyltransferase gene [1].
- Lanosterol: level 1 if S_24 = 1; otherwise 0
   inputs: Squaline (activates)
   Squalene actives lanosterol [1].
- Cyp51: level 1 if S_25 = 1; otherwise 0
   inputs: Cyp51_RNA (activates)
   The cyp 51 mRNA activates the cyp 51 protein [1].
- HMG_CoA_Reductase: level 1 if S_16 = 1 and not (S_9 = 1); otherwise 0
   inputs: Statins (inhibits), HMG_CoA_Reductase_RNA (activates)
   HMG CoA reductase RNA activates HMG CoA reductase; statins deactivates HMG CoA reductase and is dominant over HMG CoA reductase RNA [1].
- HMG_CoA_Synthase_RNA: level 1 if S_23 = 1; otherwise 0
   inputs: HMG_CoA_Synthase_gene (activates)
   HMG synthase gene activates HMG CoA synthase RNA [1].
- Geranyl_pyrophosphate: level 1 if S_13 = 1 or S_4 = 1; otherwise 0
   inputs: Isopentenyl_pyrophosphate (activates), Dimethyl_allyl_pyrophosphate (activates)
   Dimethyl allyl pyrophosphate and isopentenyl pyrophosphate activate geranyl pyrophosphate [1].
- FPP_Synthase_gene: level 1 if S_20 = 1; otherwise 0
   inputs: mSREBP (activates)
   Mature SREBP activates FPP synthase gene [1].